Peptidoglycan biosynthesis in Acidobacterium capsulatum (strain ATCC 51196 / DSM 11244 / BCRC 80197 / JCM 7670 / NBRC 15755 / NCIMB 13165 / 161)

Class: Cell wall biogenesis

Member: Phospho-N-acetylmuramoyl-pentapeptide-transferase, gene mraY (ACP_1089), UniProt C1F461, EC 2.7.8.13
  UDP-N-acetyl-alpha-D-muramoyl-L-alanyl-gamma-D-glutamyl-meso-2,6-diaminopimeloyl-D-alanyl-D-alanine + di-trans,octa-cis-undecaprenyl phosphate = di-trans,octa-cis-undecaprenyl diphospho-N-acetyl-alpha-D-muramoyl-L-alanyl-D-glutamyl-meso-2,6-diaminopimeloyl-D-alanyl-D-alanine + UMP [RHEA:28386]
  Cofactors: Mg(2+)
  Location: Cell inner membrane; Multi-pass membrane protein
  Function: Catalyzes the initial step of the lipid cycle reactions in the biosynthesis of the cell wall peptidoglycan: transfers peptidoglycan precursor phospho-MurNAc-pentapeptide from UDP-MurNAc-pentapeptide onto the lipid carrier undecaprenyl phosphate, yielding undecaprenyl-pyrophosphoryl-MurNAc-pentapeptide, known as lipid I.
  Evidence for the pathway: by sequence model
Member: UDP-N-acetylglucosamine 1-carboxyvinyltransferase, gene murA (ACP_0153), UniProt C1F8M5, EC 2.5.1.7
  phosphoenolpyruvate + UDP-N-acetyl-alpha-D-glucosamine = UDP-N-acetyl-3-O-(1-carboxyvinyl)-alpha-D-glucosamine + phosphate [RHEA:18681]
  Location: Cytoplasm
  Evidence for the pathway: by sequence model
Member: UDP-N-acetylmuramate--L-alanine ligase, gene murC (ACP_1083), UniProt C1F455, EC 6.3.2.8
  UDP-N-acetyl-alpha-D-muramate + L-alanine + ATP = UDP-N-acetyl-alpha-D-muramoyl-L-alanine + ADP + phosphate + H(+) [RHEA:23372]
  Location: Cytoplasm
  Function: Cell wall formation.
  Evidence for the pathway: by sequence model
Member: UDP-N-acetylmuramoylalanine--D-glutamate ligase, gene murD (ACP_1088), UniProt C1F460, EC 6.3.2.9
  UDP-N-acetyl-alpha-D-muramoyl-L-alanine + D-glutamate + ATP = UDP-N-acetyl-alpha-D-muramoyl-L-alanyl-D-glutamate + ADP + phosphate + H(+) [RHEA:16429]
  Location: Cytoplasm
  Function: Cell wall formation. Catalyzes the addition of glutamate to the nucleotide precursor UDP-N-acetylmuramoyl-L-alanine (UMA).
  Evidence for the pathway: by sequence model
